T cell activation

Organism: multiple species (generic pathway)
Source: PANTHER Pathway P00053

T cell activation refers to a process in which mature T cells, which express antigen-specific T cell receptors on their surfaces, recognize their cognate antigens and respond by entering the cell cycle, secreting cytokines or lytic enzymes, and initiating the cell-based functions of the immune system. T cell signaling involves a complex network of biochemical interactions, most of which are initiated downstream of the TCR itself, but a few of which can be induced by accessory receptors. TCR signaling requires close interactions between the T cell and an antigen presenting cell, and as a result involve extensive coordination between TCR signaling networks and both cytoskeletal and membrane dynamic processes.
Medline=10781399
Medline=10781404
Medline=15001169
PMID: 10781399
PMID: 10781404
PMID: 15001169

Outcomes:
- Actin polymerization: regulated by: Complex (rac/GTP/ Pak)
- Actin polymerization: regulated by: Complex (cdc42/GTP/ WASP)
- T cell proliferation: regulated by: TCR-responsive genes (RNA)

Steps (the source gives no order; links and order are inferred where one step's product is used by another):

Step 1. State transition
Inputs: 2 CD45
Outputs: CD45 {active}
Compartment: cytosol
Where:
  CD45 (as a complex) = complex of CD45
  CD45: family of Homo sapiens PTPRC; Gallus gallus PTPRC; Pan troglodytes PTPRC; Rattus norvegicus Ptprc
Followed by: step 2

Step 2. State transition
Inputs: Lck
Outputs: Lck + Pi
Compartment: cytosol
Catalysed by: CD45 {active}
Where:
  Lck: family of Homo sapiens LCK; Bos taurus LCK; Mus musculus Lck; Rattus norvegicus Lck
Followed by: step 4, step 3

Step 3. State transition
Inputs: Lck + ATP
Outputs: Lck + ADP
Compartment: cytosol
Catalysed by: Csk
Where:
  Csk: family of Homo sapiens CSK; Bos taurus CSK; Canis lupus familiaris CSK; Gallus gallus CSK; Macaca mulatta CSK; Monodelphis domestica CSK; Mus musculus Csk; Pan troglodytes CSK; Rattus norvegicus Csk
Followed by: step 2

Step 4. State transition
Inputs: Lck + ATP
Outputs: Lck {active} + ADP
Compartment: cytosol
Catalysed by: Lck {active}
Followed by: step 18, step 6

Step 5. Heterodimer association
Inputs: Complex (CD3 gamma/TCR alpha/ TCR Beta/CD3 delta/ CD3 eta/TCR zeta) + MHC -antigen
Outputs: Complex (TCR Beta/MHC-antigen/ CD3 gamma/TCR alpha/ CD3 eta/CD3 delta/ TCR zeta)
Compartment: cytosol
Where:
  Complex (CD3 gamma/TCR alpha/ TCR Beta/CD3 delta/ CD3 eta/TCR zeta) = complex of CD3 gamma, TCR Beta, CD3 delta, 2 TCR zeta, 2 CD3 eta, TCR alpha
  CD3 gamma: family of Homo sapiens CD3G; Mus musculus Cd3g; Rattus norvegicus Cd3g
  TCR Beta: family of Pan troglodytes H2RGZ2
  CD3 delta: family of Homo sapiens CD3D; Macaca mulatta CD3D; Mus musculus Cd3d; Pan troglodytes CD3D; Rattus norvegicus Cd3d
  TCR zeta (as a complex) = complex of TCR zeta
  TCR zeta: family of Homo sapiens CD247; Bos taurus CD247; Macaca mulatta CD247; Mus musculus Cd247; Pan troglodytes CD247; Rattus norvegicus Cd247
  CD3 eta (as a complex) = complex of CD3 eta
  CD3 eta: family of Homo sapiens CD3E; Bos taurus CD3E; Canis lupus familiaris CD3E; Macaca mulatta CD3E; Mus musculus Cd3e; Pan troglodytes CD3E
  Complex (TCR Beta/MHC-antigen/ CD3 gamma/TCR alpha/ CD3 eta/CD3 delta/ TCR zeta) = complex of 2 TCR zeta, TCR alpha, CD3 delta, CD3 gamma, MHC -antigen, TCR Beta, 2 CD3 eta
Followed by: step 6

Step 6. State transition
Inputs: Complex (TCR Beta/MHC-antigen/ CD3 gamma/TCR alpha/ CD3 eta/CD3 delta/ TCR zeta) + ATP
Outputs: Complex (TCR Beta/MHC-antigen/ TCR alpha/CD3 gamma/ CD3 delta/CD3 eta/ TCR zeta) + ADP
Compartment: cytosol
Catalysed by: Lck {active}
Where:
  Complex (TCR Beta/MHC-antigen/ TCR alpha/CD3 gamma/ CD3 delta/CD3 eta/ TCR zeta) = complex of TCR alpha, CD3 gamma, MHC -antigen, 2 CD3 eta, 2 TCR zeta, CD3 delta, TCR Beta
Followed by: step 7

Step 7. Heterodimer association
Inputs: Complex (TCR Beta/MHC-antigen/ TCR alpha/CD3 gamma/ CD3 delta/CD3 eta/ TCR zeta) + ZAP-70
Outputs: Complex (TCR Beta/CD3 gamma/ CD3 delta/CD3 eta/ TCR zeta/ZAP-70/ TCR alpha)
Compartment: cytosol
Where:
  ZAP-70: family of Homo sapiens ZAP70; Bos taurus ZAP70; Macaca mulatta ZAP70; Mus musculus Zap70; Pan troglodytes ZAP70; Rattus norvegicus Zap70
  Complex (TCR Beta/CD3 gamma/ CD3 delta/CD3 eta/ TCR zeta/ZAP-70/ TCR alpha) = complex of CD3 delta, 2 CD3 eta, CD3 gamma, TCR alpha, TCR Beta, 2 TCR zeta, ZAP-70
Followed by: step 8

Step 8. State transition
Inputs: Complex (TCR Beta/CD3 gamma/ CD3 delta/CD3 eta/ TCR zeta/ZAP-70/ TCR alpha) + ATP
Outputs: Complex (CD3 gamma/TCR Beta/ CD3 delta/CD3 eta/ TCR zeta/ZAP-70/ TCR alpha) + ADP
Compartment: cytosol
Catalysed by: Lck {active} | ZAP-70 {active}
Where:
  Complex (CD3 gamma/TCR Beta/ CD3 delta/CD3 eta/ TCR zeta/ZAP-70/ TCR alpha) = complex of 2 TCR zeta, TCR alpha, ZAP-70 {active}, 2 CD3 eta, CD3 delta, CD3 gamma, TCR Beta
Followed by: step 9

Step 9. State transition
Inputs: LAT
Outputs: LAT
Compartment: cytosol
Catalysed by: Complex (CD3 gamma/TCR Beta/ CD3 delta/CD3 eta/ TCR zeta/ZAP-70/ TCR alpha)
Where:
  LAT: family of Homo sapiens LAT; Mus musculus Lat; Rattus norvegicus Lat
Followed by: step 10

Step 10. Heterodimer association
Inputs: Complex (Gads/SLP-76) + LAT + Complex (SOS/Grb2) + PLC-gamma
Outputs: Complex (LAT/SLP-76/ Grb2/SOS/ Gads/PLC-gamma)
Compartment: cytosol
Where:
  Complex (Gads/SLP-76) = complex of SLP-76, Gads
  SLP-76: family of Homo sapiens LCP2; Canis lupus familiaris LCP2; Gallus gallus LCP2; Macaca mulatta LCP2; Mus musculus Lcp2; Pan troglodytes LCP2; Rattus norvegicus Lcp2
  Gads: family of Homo sapiens GRAP2; Macaca mulatta GRAP2; Pan troglodytes GRAP2
  Complex (SOS/Grb2) = complex of SOS, Grb2
  SOS: family of Homo sapiens SOS2, SOS1; Bos taurus SOS1; Canis lupus familiaris SOS1, SOS2; Macaca mulatta SOS2; Monodelphis domestica SOS2, A0A5F8GMH3; Mus musculus Sos2, Sos1; Ornithorhynchus anatinus SOS2, SOS1; Pan troglodytes SOS1, SOS2; Rattus norvegicus Sos2, Sos1
  Grb2: family of Danio rerio grb2a; Mus musculus Grb2
  PLC-gamma: family of Homo sapiens PLCG1; Bos taurus PLCG1; Canis lupus familiaris PLCG1; Macaca mulatta PLCG1; Monodelphis domestica PLCG1; Mus musculus Plcg1; Pan troglodytes PLCG1; Rattus norvegicus Plcg1
  Complex (LAT/SLP-76/ Grb2/SOS/ Gads/PLC-gamma) = complex of SLP-76, SOS, Gads, Grb2, LAT, PLC-gamma
Followed by: step 11

Step 11. State transition
Inputs: GTP + Complex (Ras/GDP )
Outputs: GDP + Complex (Ras/GTP)
Compartment: cytosol
Catalysed by: Complex (LAT/SLP-76/ Grb2/SOS/ Gads/PLC-gamma)
Where:
  Complex (Ras/GDP ) = complex of Ras, GDP
  Ras: family of Homo sapiens HRAS, NRAS; Bos taurus NRAS; Danio rerio hrasb, hrasa; Gallus gallus NRAS; Macaca mulatta HRAS; Monodelphis domestica NRAS; Mus musculus Hras, Nras; Pan troglodytes NRAS; Rattus norvegicus Nras
  Complex (Ras/GTP) = complex of Ras {active}, GTP
Followed by: step 12

Step 12. Heterodimer association
Inputs: Raf + Complex (Ras/GTP)
Outputs: Complex (Ras/GTP/ Raf)
Compartment: cytosol
Where:
  Raf: family of Homo sapiens RAF1, ARAF, BRAF; Bos taurus BRAF; Canis lupus familiaris ARAF, RAF1; Gallus gallus RAF1, BRAF; Macaca mulatta ARAF, RAF1; Monodelphis domestica F7BRK5; Mus musculus Araf, Braf, Raf1; Pan troglodytes BRAF, RAF1; Rattus norvegicus Araf, Raf1
  Complex (Ras/GTP/ Raf) = complex of Raf, GTP, Ras {active}
Followed by: step 13

Step 13. Heterodimer association
Inputs: Complex (Ras/GTP/ Raf) + MEK
Outputs: Complex (Ras/GTP/ Raf/MEK)
Compartment: cytosol
Where:
  MEK: family of Homo sapiens MAP2K2, MAP2K1; Bos taurus MAP2K1; Canis lupus familiaris MAP2K2; Gallus gallus MAP2K2; Macaca mulatta MAP2K1; Monodelphis domestica MAP2K1; Mus musculus Map2k2, Map2k1; Pan troglodytes MAP2K2, MAP2K1; Rattus norvegicus Map2k2, Map2k1
  Complex (Ras/GTP/ Raf/MEK) = complex of Ras {active}, MEK, GTP, Raf
Followed by: step 14

Step 14. Dissociation
Inputs: Complex (Ras/GTP/ Raf/MEK)
Outputs: MEK {active} + Complex (Ras/GTP/ Raf)
Compartment: cytosol
Catalysed by: Raf
Followed by: step 13, step 15

Step 15. State transition
Inputs: ERK
Outputs: ERK {active}
Compartment: cytosol
Catalysed by: MEK {active}
Where:
  ERK: family of Homo sapiens MAPK1, MAPK3; Bos taurus MAPK3; Canis lupus familiaris A0A8I3NHW4, MAPK1; Danio rerio mapk1; Macaca mulatta MAPK3, MAPK1; Monodelphis domestica MAPK3, MAPK1, F7E823; Mus musculus Mapk3, Mapk1; Pan troglodytes MAPK3, MAPK1; Rattus norvegicus Mapk3, Mapk1
Followed by: step 16

Step 16. Transport
Inputs: ERK {active} [cytosol]
Outputs: ERK {active} [nucleus]
Followed by: step 47

Step 17. Heterodimer association
Inputs: B7 + 2 CD28
Outputs: Complex (CD28/B7) {form 1}
Compartment: cytosol
Where:
  B7: family of Homo sapiens CD80, CD86; Bos taurus CD80; Canis lupus familiaris CD80; Macaca mulatta CD80; Mus musculus Cd86, Cd80; Pan troglodytes CD80, CD86; Rattus norvegicus Cd80, Cd86
  CD28 (as a complex) = complex of CD28
  CD28: family of Homo sapiens CD28; Bos taurus CD28; Canis lupus familiaris CD28; Gallus gallus CD28; Macaca mulatta CD28; Mus musculus Cd28; Pan troglodytes CD28; Rattus norvegicus Cd28
  Complex (CD28/B7) {form 1} = complex of B7, 2 CD28
Followed by: step 18

Step 18. State transition
Inputs: ATP + Complex (CD28/B7) {form 1}
Outputs: Complex (CD28/B7) {form 2} + ADP
Compartment: cytosol
Catalysed by: Lck {active}
Where:
  Complex (CD28/B7) {form 2} = complex of B7, 2 CD28 {active}
  CD28 {active} (as a complex) = complex of CD28 {active}
Followed by: step 19

Step 19. State transition
Inputs: PI3K
Outputs: PI3K {active}
Compartment: cytosol
Catalysed by: Complex (CD28/B7) {form 2}
Where:
  PI3K: family of Homo sapiens PIK3CB, PIK3R1, PIK3C3, PIK3CA, PIK3R3, PIK3CG, PIK3CD, PIK3R2; Bos taurus PIK3CB, PIK3R2, PIK3C3, PIK3R3, PIK3CD, PIK3CA, PIK3R1; Canis lupus familiaris PIK3CG, PIK3R2, PIK3CA, PIK3R1, PIK3C3, LOC100856339, PIK3CB; Gallus gallus PIK3CA, PIK3R1; Macaca mulatta PIK3CB, PIK3R2, PIK3C3, PIK3CA, PIK3CG, PIK3CD, PIK3R1; Monodelphis domestica A0A5F8GWH0, PIK3C3, PIK3CA, PIK3R1; Mus musculus Pik3r3, Pik3cb, Pik3r2, Pik3cg, Pik3cd, Pik3ca, Pik3c3, Pik3r1, Pik3c2g; Ornithorhynchus anatinus PIK3CB, PIK3C3, PIK3CA; Pan troglodytes PIK3R3, PIK3C3, PIK3CG, PIK3R2, PIK3CA, PIK3CB, PIK3R1; Rattus norvegicus Pik3cd, Pik3r2, Pik3r3, Pik3ca, Pik3cb, Pik3cg, Pik3c3, Pik3c2g; Xenopus tropicalis pik3ca
Followed by: step 21, step 20

Step 20. State transition
Inputs: ATP + PIP
Outputs: ADP + PIP2
Compartment: cytosol
Catalysed by: PI3K {active}
Followed by: step 21, step 23, step 27

Step 21. State transition
Inputs: ATP + PIP2
Outputs: PIP3 + ADP
Compartment: cytosol
Catalysed by: PI3K {active}
Followed by: step 22

Step 22. Heterodimer association
Inputs: Akt + PIP3
Outputs: Complex (PIP3/Akt)
Compartment: cytosol
Where:
  Akt: family of Homo sapiens AKT1, AKT3, AKT2; Bos taurus AKT1, AKT3, AKT2; Canis lupus familiaris AKT3; Danio rerio akt3b; Gallus gallus AKT1; Macaca mulatta AKT3, AKT1; Monodelphis domestica AKT3, AKT1; Mus musculus Akt3, Akt2, Akt1; Pan troglodytes AKT2, AKT3; Rattus norvegicus Akt2, Akt1
  Complex (PIP3/Akt) = complex of PIP3, Akt
Followed by: step 24

Step 23. Heterodimer association
Inputs: Akt + PIP2
Outputs: Complex (PIP2/Akt)
Compartment: cytosol
Where:
  Complex (PIP2/Akt) = complex of PIP2, Akt
Followed by: step 24

Step 24. State transition
Inputs: MEKK
Outputs: MEKK {active}
Compartment: cytosol
Regulated by: Complex (PIP2/Akt) | Complex (PIP3/Akt)
Where:
  MEKK: family of Homo sapiens MAP3K1; Macaca mulatta MAP3K1; Mus musculus Map3k1; Pan troglodytes MAP3K1; Rattus norvegicus Map3k1
Followed by: step 44

Step 25. State transition
Inputs: Complex (LAT/PLC-gamma/ Gads/SLP-76) + ATP
Outputs: Complex (LAT/PLC-gamma/ Gads/SLP-76) + ADP
Compartment: cytosol
Catalysed by: ZAP-70 {active}
Where:
  Complex (LAT/PLC-gamma/ Gads/SLP-76) = complex of SLP-76, PLC-gamma, Gads, LAT
Followed by: step 26

Step 26. Dissociation
Inputs: Complex (LAT/PLC-gamma/ Gads/SLP-76)
Outputs: Complex (LAT/Gads/ SLP-76) + PLC-gamma {active}
Compartment: cytosol
Where:
  Complex (LAT/Gads/ SLP-76) = complex of Gads, SLP-76, LAT
Followed by: step 27, step 40

Step 27. Dissociation
Inputs: PIP2
Outputs: IP3 + DAG
Compartment: cytosol
Catalysed by: PLC-gamma {active}
Followed by: step 36, step 28

Step 28. State transition
Inputs: IP3R
Outputs: IP3R {active}
Compartment: endoplasmic reticulum
Activated by: IP3 [cytosol]
Where:
  IP3R: family of Homo sapiens ITPR1; Bos taurus ITPR1; Gallus gallus ITPR1; Macaca mulatta ITPR1; Monodelphis domestica F6VQP7; Mus musculus Itpr1; Pan troglodytes ITPR1; Rattus norvegicus Itpr1
Followed by: step 29

Step 29. State transition
Inputs: Ca++ [endoplasmic reticulum]
Outputs: Ca++ [cytosol]
Activated by: IP3R {active} [endoplasmic reticulum]
Followed by: step 30, step 32

Step 30. State transition
Inputs: CRAC
Outputs: CRAC {active}
Compartment: cytosol
Activated by: Ca++
Followed by: step 31

Step 31. Transport
Inputs: Ca++
Outputs: Ca++ [cytosol]
Activated by: CRAC {active} [cytosol]
Followed by: step 30, step 32

Step 32. Heterodimer association
Inputs: Calmodulin + Ca++
Outputs: Complex (Calmodulin/Ca++/ Ca++)
Compartment: cytosol
Where:
  Calmodulin: family of Homo sapiens CALM1; Arabidopsis thaliana CAM7; Bos taurus CALM3; Branchiostoma floridae LOC118427664, LOC118411306; Caenorhabditis briggsae A0AAE9CZ65; Caenorhabditis elegans cmd-1; Ciona intestinalis F6T2A6; Danio rerio calm1a; Dictyostelium discoideum calA; Drosophila melanogaster Cam; Gallus gallus CALM; Leishmania major LMJF_09_0910; Monodelphis domestica A0A5F8GK67; Monosiga brevicollis MONBRDRAFT_11217; Mus musculus Calm3; Mycosarcoma maydis UMAG_03910; Nematostella vectensis NEMVEDRAFT_v1g239788, NEMVEDRAFT_v1g88970; Oryza sativa Japonica Group CAM1-1, CAM2; Physcomitrium patens LOC112288078, LOC112291630; Puccinia graminis f. sp. tritici CRL 75-36-700-3 PGTG_11337; Rattus norvegicus Calm1; Strongylocentrotus purpuratus LOC591003; Trichoplax adhaerens TRIADDRAFT_37105
  Complex (Calmodulin/Ca++/ Ca++) = complex of 2 Ca++, Calmodulin {active}
Followed by: step 33

Step 33. State transition
Inputs: Calcineurin
Outputs: Calcineurin {active}
Compartment: cytosol
Catalysed by: Complex (Calmodulin/Ca++/ Ca++)
Where:
  Calcineurin: family of Homo sapiens PPP3CC, PPP3CB, PPP3CA; Bos taurus PPP3CA, PPP3CC; Canis lupus familiaris PPP3CB, PPP3CA; Gallus gallus RCJMB04_24n15; Macaca mulatta PPP3CC, PPP3CA, PPP3CB; Monodelphis domestica PPP3CA; Mus musculus Ppp3cc, Ppp3ca, Ppp3cb; Ornithorhynchus anatinus PPP3CC; Pan troglodytes PPP3CC, PPP3CB, PPP3CA; Rattus norvegicus Ppp3cb, Ppp3ca
Followed by: step 34

Step 34. State transition
Inputs: NF-AT
Outputs: Pi + NF-AT {active}
Compartment: cytosol
Catalysed by: Calcineurin {active}
Followed by: step 35

Step 35. Transport
Inputs: NF-AT {active} [cytosol]
Outputs: NF-AT {active} [nucleus]
Followed by: step 48

Step 36. Heterodimer association
Inputs: PKC-theta + DAG
Outputs: Complex (DAG/PKC-theta)
Compartment: cytosol
Where:
  PKC-theta: family of Homo sapiens PRKCQ; Bos taurus PRKCQ; Canis lupus familiaris PRKCQ; Macaca mulatta PRKCQ; Mus musculus Prkcq; Rattus norvegicus Prkcq
  Complex (DAG/PKC-theta) = complex of PKC-theta {active}, DAG
Followed by: step 37

Step 37. State transition
Inputs: IKK
Outputs: IKK {active}
Compartment: cytosol
Regulated by: Complex (DAG/PKC-theta)
Where:
  IKK: family of Homo sapiens CHUK, IKBKB; Bos taurus CHUK, IKBKB; Canis lupus familiaris CHUK, IKBKB; Macaca mulatta IKBKB, CHUK; Mus musculus Chuk, Ikbkb; Pan troglodytes CHUK, IKBKB; Rattus norvegicus Ikbkb, Chuk
Followed by: step 38

Step 38. Dissociation
Inputs: Complex (NF-kappa B/I kappa B)
Outputs: NF-kappa B + I kappa B
Compartment: cytosol
Catalysed by: IKK {active}
Where:
  Complex (NF-kappa B/I kappa B) = complex of I kappa B, NF-kappa B
  I kappa B: family of Homo sapiens NFKBIA; Bos taurus NFKBIA; Canis lupus familiaris NFKBIA; Gallus gallus NFKBIA; Macaca mulatta NFKBIA; Mus musculus Nfkbia; Pan troglodytes NFKBIA; Rattus norvegicus Nfkbia
Followed by: step 39

Step 39. Transport
Inputs: NF-kappa B [cytosol]
Outputs: NF-kappa B [nucleus]
Followed by: step 48

Step 40. Heterodimer association
Inputs: Pak + WASP + Complex (LAT/Gads/ SLP-76) + nck + vav
Outputs: Complex (LAT/Pak/ Gads/SLP-76/ WASP/vav/ nck)
Compartment: cytosol
Where:
  Pak: family of Homo sapiens PAK1, PAK2, PAK3; Bos taurus PAK3, PAK1, PAK2; Canis lupus familiaris PAK2, PAK1; Gallus gallus PAK1, PAK3, PAK2; Macaca mulatta PAK2, PAK1; Monodelphis domestica F7CU42, PAK3; Mus musculus Pak1, Pak2, Pak3; Ornithorhynchus anatinus PAK3; Pan troglodytes PAK2, PAK3; Rattus norvegicus Pak1, Pak2, Pak3; Xenopus tropicalis pak2
  nck: family of Homo sapiens NCK2, NCK1; Bos taurus NCK1; Canis lupus familiaris NCK1; Gallus gallus NCK1; Macaca mulatta NCK2; Monodelphis domestica NCK2, NCK1; Mus musculus Nck1, Nck2; Pan troglodytes NCK1, NCK2; Rattus norvegicus Nck2
  vav: family of Homo sapiens VAV3, VAV1, VAV2; Canis lupus familiaris VAV3, VAV1; Macaca mulatta VAV2, VAV3; Monodelphis domestica VAV3; Mus musculus Vav1, Vav3, Vav2; Pan troglodytes VAV3, VAV2, VAV1; Rattus norvegicus Vav2, Vav3
  Complex (LAT/Pak/ Gads/SLP-76/ WASP/vav/ nck) = complex of Gads, Pak, LAT, SLP-76, nck, vav, WASP
Followed by: step 41

Step 41. Dissociation
Inputs: Complex (LAT/Pak/ Gads/SLP-76/ WASP/vav/ nck)
Outputs: Pak + WASP + Complex (LAT/Gads/ SLP-76/vav/ nck)
Compartment: cytosol
Where:
  Complex (LAT/Gads/ SLP-76/vav/ nck) = complex of nck, vav, LAT, SLP-76, Gads
Followed by: step 49, step 50, step 51, step 40, step 42

Step 42. State transition
Inputs: Complex (rac/GDP) + GTP
Outputs: GDP + Complex (rac/GTP) {active}
Compartment: cytosol
Catalysed by: Complex (LAT/Gads/ SLP-76/vav/ nck)
Where:
  Complex (rac/GDP) = complex of rac, GDP
  rac: family of Homo sapiens RAC1; Branchiostoma floridae LOC118428683; Danio rerio rac1a, rac1b, rac3a; Gallus gallus RAC1; Mus musculus Rac1, Rac2; Rattus norvegicus Rac1, Rac2; Xenopus tropicalis rac1
  Complex (rac/GTP) {active} = complex of GTP, rac
Followed by: step 49, step 43

Step 43. State transition
Inputs: MEKK
Outputs: MEKK {active}
Compartment: cytosol
Regulated by: Complex (rac/GTP) {active}
Followed by: step 44

Step 44. State transition
Inputs: Jnk
Outputs: Jnk {active}
Compartment: cytosol
Regulated by: MEKK {active}
Where:
  Jnk: family of Homo sapiens MAPK8, MAPK9; Canis lupus familiaris MAPK9; Gallus gallus MAPK10, MAPK8, MAPK9; Macaca mulatta MAPK8; Monodelphis domestica MAPK9; Mus musculus Mapk9; Ornithorhynchus anatinus MAPK9; Pan troglodytes MAPK8, MAPK9; Rattus norvegicus Mapk9
Followed by: step 45

Step 45. Transport
Inputs: Jnk {active} [cytosol]
Outputs: Jnk {active} [nucleus]
Followed by: step 46

Step 46. State transition
Inputs: ATP + jun
Outputs: ADP + jun
Compartment: nucleus
Catalysed by: Jnk {active}
Where:
  jun: family of Homo sapiens JUN; Bos taurus JUN; Mus musculus Jun; Rattus norvegicus Jun
Followed by: step 47

Step 47. Heterodimer association
Inputs: jun + fos
Outputs: Complex (jun/fos)
Compartment: nucleus
Catalysed by: ERK {active}
Where:
  fos: family of Homo sapiens FOS; Bos taurus FOS; Canis lupus familiaris FOS; Macaca mulatta FOS; Monodelphis domestica FOS; Mus musculus Fos; Pan troglodytes FOS; Rattus norvegicus Fos
  Complex (jun/fos) = complex of fos, jun
Followed by: step 48

Step 48. Transcription
Product: TCR-responsive genes (RNA)
Template: TCR-responsive genes
Compartment: nucleus
Activated by: NF-kappa B | NF-AT {active} | Complex (jun/fos)
Followed by: T cell proliferation

Step 49. Heterodimer association
Inputs: Pak + Complex (rac/GTP) {active}
Outputs: Complex (rac/GTP/ Pak)
Compartment: cytosol
Where:
  Complex (rac/GTP/ Pak) = complex of Pak, GTP, rac {active}
Followed by: Actin polymerization

Step 50. State transition
Inputs: Complex (cdc42/GDP) + GTP
Outputs: GDP + Complex (cdc42/GTP) {active}
Compartment: cytosol
Catalysed by: Complex (LAT/Gads/ SLP-76/vav/ nck)
Where:
  Complex (cdc42/GDP) = complex of GDP, cdc42
  cdc42: family of Homo sapiens CDC42; Canis lupus familiaris CDC42; Danio rerio cdc42; Macaca mulatta CDC42; Monodelphis domestica CDC42; Mus musculus Cdc42; Rattus norvegicus Cdc42
  Complex (cdc42/GTP) {active} = complex of cdc42, GTP
Followed by: step 51

Step 51. Heterodimer association
Inputs: WASP + Complex (cdc42/GTP) {active}
Outputs: Complex (cdc42/GTP/ WASP)
Compartment: cytosol
Where:
  Complex (cdc42/GTP/ WASP) = complex of GTP, cdc42 {active}, WASP
Followed by: Actin polymerization

Members (61): AKT1, AKT2, AKT3, ARAF, BRAF, CALM1, CD247, CD28, CD3D, CD3E, CD3G, CD80, CD86, CDC42, CHUK, CSK, FOS, GRAP2, HRAS, IKBKB, ITPR1, JUN, LAT, LCK, LCP2, MAP2K1, MAP2K2, MAP3K1, MAPK1, MAPK3, MAPK8, MAPK9, NCK1, NCK2, NFKBIA, NRAS, PAK1, PAK2, PAK3, PIK3C3, PIK3CA, PIK3CB, PIK3CD, PIK3CG, PIK3R1, PIK3R2, PIK3R3, PLCG1, PPP3CA, PPP3CB, PPP3CC, PRKCQ, PTPRC, RAC1, RAF1, SOS1, SOS2, VAV1, VAV2, VAV3, ZAP70